p2rx5 (ZFIN:ZDB-GENE-030319-5)
GO-CAM causal activity model. Organism: Danio rerio.

Annotated activities:
- p2rx5 has ATP binding [direct assay: PMID 12127972]
- p2rx5 has extracellularly ATP-gated monoatomic cation channel activity [mutant phenotype: PMID 18850305]
- p2rx5 acts causally upstream of or within monoatomic cation transport [mutant phenotype: PMID 18850305]
- p2rx5 has purinergic nucleotide receptor activity [curator inference: PMID 18850305]
Other statements:
- p2rx5 (located in plasma membrane) [direct assay: PMID 18850305]